Compound: Browniine
KEGG compound C08665
Also called: Aconitane-7,8,14-triol, 20-ethyl-4-(methoxymethyl)-1,6,16-trimethoxy-, (1-alpha,6-beta,14-alpha,16-beta)-

## Properties
Formula: C25H41NO7
Exact mass: 467.2883
Mol weight: 467.59

## Cross-references
CAS: 5140-42-1
PubChem: 10858
ChEBI: 3187
KNApSAcK: C00001621
J-GLOBAL: J40.042D
